PLATELET LIFELINE TO CANCER: CHALLENGES AND OPPORTUNITIES
THE PLATELET LIFELINE TO CANCER: CHALLENGES AND OPPORTUNITIES. Monika Haemmerle, et al. Cancer Cell. 2018 Jun 11;33(6):965-983. PMC5997503, F5

This figure is accompanied by , which lists the targeted receptors or enzymes, ligands or substrates/products, and signal pathways in platelets and the relevant drugs.Adhesion receptors, Platelet A: Adhesion molecules on platelets bind platelets to the vessel wall at sites of damaged endothelium, these interactions result in intracellular signaling, actin polymerization, and shape change in platelets. The key interactions are between Von Willebrand factor (VWF) in the subendothelium and Glycoprotein (GP) Ib-IX-V complex and integrin αIIbβ3 on platelets, and between collagen in the in the subendothelium and GPVI and integrin α2β1. Focal adhesion kinase (FAK) facilitates GPVI binding to collagen. Tumor cell mucins interact with P-selectin on platelets, E-selectin on endothelial cells and L-selectin on leukocytes. Eicosanoid Pathway, Resting Platelet: Prostacylin (PGI2) activates Gαs-protein coupled receptor (IP) on platelets that stimulates cyclic adenosine monophosphate (cAMP) production by adenylate cyclase (AC) and prevents aggregation. Eicosanoid Pathway, Platelet B: One key platelet prostaglandin is the potent pro-aggregatory (TX)A2 synthesized by TXA2 synthase (TXAS) from PGG2 and then PGH2 that in turn are generated by cyclooxygenase-1 (COX-1) from arachidonic acid. TXA2 stimulates G-protein coupled TP receptors. Cyclooxygenase 2 (COX- 2) in cancer cells generates prostaglandin E2 (PGE2) that activates EP1 and EP3 receptors on platelets stimulating calcium release. Another abundant eicosanoid produced from arachidonic acid is 12(S)-HETE [12-(S)-hydroxyeicosatetraenoic acid] via the activity of platelet-type lipoxygenase (p12-LOX). Tumor cell podoplanin interacts with platelet C-type lectin domain family 2 (CLEC-2). GPCR, Platelet C: Platelet activation occurs through protease-activated receptors (PAR1 and 4) via Tissue factor (TF)-Factor VII-Factor X-mediated thrombin production. ADP (adenosine diphosphate) released from cancer cells and from dense granules of platelets stimulates P2Y1 or P2Y12 receptors. Serotonin (5-hydroxytryptamine) is also released from dense granules that act through 5-hydroxytryptamine receptors (5HT2AR).

Text mining of the figure suggests these Homo sapiens genes: TF, MT-CO1, VTN
